Aspartate aminotransferase, mitochondrial (GOT2, UniProt P00505)

Organism: Homo sapiens
Cofactors: Pyridoxal 5'-phosphate
EC: 2.6.1.1; 2.6.1.7
Copies in the complex: 2

Function
Catalyzes the irreversible transamination of the L-tryptophan metabolite L-kynurenine to form kynurenic acid (KA). Plays a key role in amino acid metabolism. Important for metabolite exchange between mitochondria and cytosol. Facilitates cellular uptake of long-chain free fatty acids.

Reactions catalysed
L-Aspartic acid + Oxoglutaric acid <=> Oxalacetic acid + L-Glutamic acid
Oxalacetic acid + L-Glutamic acid => Oxoglutaric acid + L-Aspartic acid